FGF14 (fibroblast growth factor 14)
Homo sapiens, PhosphoSitePlus regulatory sites

Protein type: Cell development/differentiation; Cytokine
UniProt: Q92915

Modified sites with a known effect (3):
- Y153 phosphorylation: KESVFENyYVIYSSM | domain FGF | function: molecular association, regulation | process: neural plasticity | protein binding: SCN2A (induced) | PMID 34831326
- S228 phosphorylation: PGVTPSKsTSASAIM | function: activity, induced; intracellular localization | protein binding: SCN2A (induced); SCN8A (induced) | note: axodendritic polarity, FGF14 modulation of Nav mediated currents | PMID 26917740
- S230 phosphorylation: VTPSKSTsASAIMNG | function: activity, induced; intracellular localization | protein binding: SCN2A (induced); SCN8A (induced) | note: axodendritic polarity, FGF14 modulation of Nav mediated currents | PMID 26917740
